phenanthrene
Folsomia candida, Comparative Toxicogenomics Database, MeSH C031181

Phenanthrene results in increased expression of mRNA:
- ACAA2, ACACA, ACY1, ARPC2, BCO2, BCS1L, BRI3, BTBD1, CAT, CBS, CCT6A, CCT8, CREG1, DBH, EIF5A, FADS2, FAHD2A, FASN, FIBCD1, FOLR1, G6PD, IARS, IDE, JHAMT, JHE, LGMN, MCM3, MOXD1, NIT2, OCLN, PEX3, PNPO, PSAT1, RDH11, RPL13A, RPS19, RPS5, RPS9, SHMT2, SOD1, UGT1A5, UGT1A6, UGT2B28, URAD, VMO1 (PMID 19457238)
- ABCC1, ABCC3, GLRA1, LAMB2 (PMID 21362169)

Phenanthrene results in decreased expression of mRNA:
- BANF1, BRI3, DPM3, EXO1, HERC1, IFI30, LIPC, MBTD1, MOXD1, MRPL13, MRPL57, NMNAT1, NOSIP, NOTCH1, NUP62, PROX1, RBMX2, RIDA, RPL24, SAP18, SEC63, SUPT4H1, TAF11, TAF12, THOC5, ZNF596 (PMID 19457238)

Phenanthrene affects the expression of mRNA:
- BCS1L (PMID 19486513)
